Xirp1 (MGI:MGI:1333878)
GO-CAM causal activity model. Organism: Mus musculus.

Annotated activities:
- Xirp1 has filamin binding [sequence orthology: GO_REF:0000008]
- Xirp1 acts causally upstream of or within negative regulation of cell population proliferation [mutant phenotype: PMID 17855775]
- Xirp1 acts causally upstream of or within cardiac muscle cell development (occurs in cardiac muscle tissue; results in development of cardiac muscle cell) [mutant phenotype: PMID 17766470]
- Xirp1 acts causally upstream of or within sarcomere organization (occurs in cardiac muscle cell; occurs in cardiac muscle tissue) [mutant phenotype: PMID 17766470]
- Xirp1 acts causally upstream of or within heart morphogenesis [sequence alignment: PMID 10021346]
- Xirp1 acts causally upstream of or within regulation of membrane potential (occurs in cardiac muscle tissue) [mutant phenotype: PMID 17766470]
- Xirp1 acts causally upstream of or within Notch signaling pathway [direct assay: PMID 23117660]
Other statements:
- Xirp1 (located in adherens junction (part of cardiac muscle tissue; part of cardiac muscle cell)) [direct assay: PMID 12203715]
- Xirp1 (located in fascia adherens (part of cardiac muscle myoblast; part of heart)) [direct assay: PMID 16708114]
- Xirp1 (located in intercalated disc (part of cardiac muscle tissue; part of cardiac muscle cell)) [direct assay: PMID 17766470]
- fascia adherens (part of heart) [direct assay: PMID 10021346]